Text mining of the figure suggests these Homo sapiens genes: RIGI, MAVS, TRAF6, TRAF3, TRIM25, TBK1, IRF3

Caption: A schematic model of zbTRIM25-mediated RLR signaling pathway during RGNNV infection. zbTRIM25 interacts with and catalyzes the K63 polyubiquitination of 2CARD and RD regions of zbRIG-I, which subsequently induces the activation of downstream signaling event via MAVS, and thereby inhibits viral infection.
Paper: Zebrafish TRIM25 Promotes Innate Immune Response to RGNNV Infection by Targeting 2CARD and RD Regions of RIG-I for K63-Linked Ubiquitination. Yilin Jin, et al. Front Immunol. 2019;10:2805. PMC6901795, F7
Pathway figure: A schematic model of zbTRIM25-mediated RLR signaling pathway during RGNNV infection
